Organism: Homo sapiens

Ligands in cell-cell communication lists:
- BDNF (Neurotrophic factor BDNF precursor form): listed by Baccin 2019 (via LIANA), CellChatDB v2, CellPhoneDB (via LIANA), CellPhoneDB v5, CellTalkDB, Cellinker (via LIANA), EMBRACE (via LIANA), LIANA consensus, LRdb, NicheNet v1, NicheNet v2, OmniPath ligrecextra, Qiao 2014, Ramilowski 2015, connectomeDB2020, iTALK; NT signalling; secreted signaling; Signaling by Brain-derived neurotrophic factor; ligand-receptor; secreted ligand; literature supported; predicted; PMID 15987945, 20159974, 19122660
- NGF (Beta-nerve growth factor): listed by CellPhoneDB v5, CellTalkDB, Cellinker (via LIANA), EMBRACE (via LIANA), HPMR (via LIANA), LIANA consensus, LRdb, NicheNet v1, NicheNet v2, OmniPath ligrecextra, Qiao 2014, Ramilowski 2015, connectomeDB2020, iTALK; Signaling by Beta-nerve growth factor; ligand-receptor; secreted ligand; literature supported; growth factor; PMID 14985763, 20159974, 19122660
- NTS (Neurotensin/neuromedin N): listed by Baccin 2019 (via LIANA), CellChatDB v2, CellPhoneDB v5, CellTalkDB, Cellinker (via LIANA), EMBRACE (via LIANA), LIANA consensus, LRdb, NicheNet v1, NicheNet v2, OmniPath ligrecextra, Ramilowski 2015, connectomeDB2020, iTALK; NTS signalling; secreted signaling; Signaling by Neurotensin; ligand-receptor; secreted ligand; literature supported; predicted; PMID 34038712, 9756851, 16087676, 21261755, 14985763, 24128306, 24985322, 19122660
- LRPAP1 (Alpha-2-macroglobulin receptor-associated protein): listed by CellPhoneDB v5, CellTalkDB, Cellinker (via LIANA), EMBRACE (via LIANA), ICELLNET v2, LIANA consensus, LRdb, NicheNet v1, OmniPath ligrecextra, Ramilowski 2015, connectomeDB2020, iTALK; ligand-receptor; plasma membrane ligand; literature supported; predicted; PMID 9013611, 9927419, 19122660, 18687776, 10085125, 20584990
- GRN (Progranulin): listed by CellChatDB (via LIANA), CellChatDB v2, CellPhoneDB (via LIANA), CellTalkDB, Cellinker (via LIANA), ICELLNET v2, LIANA consensus, NicheNet v1, NicheNet v2, connectomeDB2020; GRN signalling; secreted signaling; secreted ligand; predicted; PMID 29555433, 22361451, 24163244, 23706646
- PSAP (Prosaposin): listed by CellTalkDB, EMBRACE (via LIANA), LIANA consensus, LRdb, NicheNet v1, NicheNet v2, OmniPath ligrecextra, Ramilowski 2015, iTALK; putative; predicted; PMID 32196115
- COPA (Coatomer subunit alpha): listed by CellPhoneDB (via LIANA), NicheNet v1, NicheNet v2; predicted
- PCSK9 (Proprotein convertase subtilisin/kexin type 9): listed by CellTalkDB, LIANA consensus, NicheNet v2; PMID 24506872
- ICAM5 (Intercellular adhesion molecule 5): listed by NicheNet v1; predicted
- RET (Proto-oncogene tyrosine-protein kinase receptor Ret): listed by NicheNet v1; predicted
- YARS: listed by NicheNet v1; predicted

Receptor: SORT1
Protein name: Sortilin